Text mining of the figure suggests these Homo sapiens genes: ATF1, TF, PRF1

Caption: A proposed model depicting the outcomes after Sln1 loss in S. scitamineum. Loss of Sln1 results in increased phosphorylation of Hog1. The levels of Hog1 phosphorylation are suppressed via induction of the negative regulator Ptp2, which is initiated by the transcription factor Atf1. Loss of Sln1 function causes increased mating and virulence of S. scitamineum, by possibly enhancing Hog1 activity to promote the transcription of Prf1. Furthermore, the cAMP/PKA signaling pathway positively regulates mating and virulence by the transcription factor Prf1. TF represents a transcription factor.
Paper: Histidine Kinase Sln1 and cAMP/PKA Signaling Pathways Antagonistically Regulate Sporisorium scitamineum Mating and Virulence via Transcription Factor Prf1. Enping Cai, et al. J Fungi (Basel). 2021 Aug;7(8):610. PMC8397173, F8
Pathway figure: Histidine Kinase Sln1 and cAMP/PKA Signaling Pathways Antagonistically Regulate Sporisorium scitamineum Mating and Virulence via Transcription Factor Prf1
